Organism: Bos taurus
Type: enzyme
General function: Involved in NADH dehydrogenase (ubiquinone) activity

Associated metabolites
Ubiquinone

Protein: Similar to B15 subunit of the NADH: ubiquinone oxidoreductase complex (UniProt Q862N3, BMDBP00965)